Organism: Homo sapiens

Receptors in cell-cell communication lists:
1. CXCR3 (C-X-C chemokine receptor type 3): listed by Baccin 2019 (via LIANA), CellCall (via LIANA), CellChatDB (via LIANA), CellChatDB v2, CellPhoneDB (via LIANA), CellPhoneDB v5, CellTalkDB, Cellinker (via LIANA), ConnectomeDB2025, EMBRACE (via LIANA), ICELLNET (via LIANA), ICELLNET v2, LIANA consensus, LRdb, NicheNet v1, NicheNet v2, OmniPath ligrecextra, Qiao 2014, Ramilowski 2015, connectomeDB2020, iTALK; CXCL signalling; secreted signaling; KEGG: hsa04060; ligand-receptor; Chemokine: CXC; secreted ligand; literature supported; predicted; stimulation; PMID 24218476, 12782716, 21655676, 10699158
2. THBD (Thrombomodulin): listed by Baccin 2019 (via LIANA), CellTalkDB, Cellinker (via LIANA), ConnectomeDB2025, EMBRACE (via LIANA), HPMR (via LIANA), LIANA consensus, LRdb, NicheNet v1, NicheNet v2, OmniPath ligrecextra, Qiao 2014, Ramilowski 2015, connectomeDB2020, iTALK; secreted ligand; literature supported; stimulation; PMID 9395524
3. LDLR (Low-density lipoprotein receptor): listed by Baccin 2019 (via LIANA), CellTalkDB, Cellinker (via LIANA), ConnectomeDB2025, EMBRACE (via LIANA), LIANA consensus, LRdb, NicheNet v1, NicheNet v2, OmniPath ligrecextra, Qiao 2014, Ramilowski 2015, connectomeDB2020, iTALK; secreted ligand; literature supported; stimulation; PMID 11986215
4. PROCR (Endothelial protein C receptor): listed by Baccin 2019 (via LIANA), CellTalkDB, Cellinker (via LIANA), ConnectomeDB2025, EMBRACE (via LIANA), HPMR (via LIANA), LIANA consensus, LRdb, NicheNet v1, NicheNet v2, OmniPath ligrecextra, Ramilowski 2015, connectomeDB2020, iTALK; secreted ligand; literature supported; stimulation; PMID 9395524
5. FGFR2 (Fibroblast growth factor receptor 2): listed by Baccin 2019 (via LIANA), CellTalkDB, Cellinker (via LIANA), ConnectomeDB2025, EMBRACE (via LIANA), LIANA consensus, LRdb, NicheNet v1, NicheNet v2, OmniPath ligrecextra, Ramilowski 2015, connectomeDB2020, iTALK; secreted ligand; literature supported; stimulation; PMID 9558385
6. SDC2 (Syndecan-2): listed by Baccin 2019 (via LIANA), CellTalkDB, Cellinker (via LIANA), ConnectomeDB2025, EMBRACE (via LIANA), LIANA consensus, LRdb, NicheNet v1, NicheNet v2, OmniPath ligrecextra, Ramilowski 2015, connectomeDB2020, iTALK; secreted ligand; literature supported; predicted; PMID 7524669
7. ACKR1 (Atypical chemokine receptor 1): listed by CellPhoneDB (via LIANA), CellTalkDB, LIANA consensus, NicheNet v1, NicheNet v2, Qiao 2014; predicted; PMID 32103204
8. ADRA2A (Alpha-2A adrenergic receptor): listed by CellTalkDB, LIANA consensus, LRdb, NicheNet v1, OmniPath ligrecextra; predicted; PMID 32196115
9. GRM7 (Metabotropic glutamate receptor 7): listed by CellTalkDB, LIANA consensus, LRdb, NicheNet v1, OmniPath ligrecextra; predicted; PMID 32196115
10. MTNR1A (Melatonin receptor type 1A): listed by CellTalkDB, LIANA consensus, LRdb, NicheNet v1, OmniPath ligrecextra; predicted; PMID 32196115
11. LRP1 (Prolow-density lipoprotein receptor-related protein 1): listed by CellTalkDB, ConnectomeDB2025, LIANA consensus; PMID 20806113, 19605848
12. CCR1 (C-C chemokine receptor type 1): listed by ConnectomeDB2025, NicheNet v1; inferred from the human pair; predicted; PMID 29930254
13. ACKR3 (Atypical chemokine receptor 3): listed by NicheNet v1; predicted
14. ADORA1 (Adenosine receptor A1): listed by NicheNet v1; predicted
15. ADORA3 (Adenosine receptor A3): listed by NicheNet v1; predicted
16. ADRA2B (Alpha-2B adrenergic receptor): listed by NicheNet v1; predicted
17. ADRA2C (Alpha-2C adrenergic receptor): listed by NicheNet v1; predicted
18. AGTR2 (Type-2 angiotensin II receptor): listed by NicheNet v1; predicted
19. APLNR (Apelin receptor): listed by NicheNet v1; predicted
20. BDKRB1 (B1 bradykinin receptor): listed by NicheNet v1; predicted
21. BDKRB2 (B2 bradykinin receptor): listed by NicheNet v1; predicted
22. C3AR1 (C3a anaphylatoxin chemotactic receptor): listed by NicheNet v1; predicted
23. C5AR1 (C5a anaphylatoxin chemotactic receptor 1): listed by NicheNet v1; predicted
24. CASR (Extracellular calcium-sensing receptor): listed by NicheNet v1; predicted
25. CCR10 (C-C chemokine receptor type 10): listed by NicheNet v1; predicted
26. CCR2 (C-C chemokine receptor type 2): listed by NicheNet v1; predicted
27. CCR3 (C-C chemokine receptor type 3): listed by NicheNet v1; predicted
28. CCR4 (C-C chemokine receptor type 4): listed by NicheNet v1; predicted
29. CCR5 (C-C chemokine receptor type 5): listed by NicheNet v1; predicted
30. CCR6 (C-C chemokine receptor type 6): listed by NicheNet v1; predicted
31. CCR7 (C-C chemokine receptor type 7): listed by NicheNet v1; predicted
32. CCR8 (C-C chemokine receptor type 8): listed by NicheNet v1; predicted
33. CCR9 (C-C chemokine receptor type 9): listed by NicheNet v1; predicted
34. CHRM2 (Muscarinic acetylcholine receptor M2): listed by NicheNet v1; predicted
35. CHRM4 (Muscarinic acetylcholine receptor M4): listed by NicheNet v1; predicted
36. CNR1 (Cannabinoid receptor 1): listed by NicheNet v1; predicted
37. CNR2 (Cannabinoid receptor 2): listed by NicheNet v1; predicted
38. CXCR1 (C-X-C chemokine receptor type 1): listed by NicheNet v1; predicted
39. CXCR2 (C-X-C chemokine receptor type 2): listed by NicheNet v1; predicted
40. CXCR4 (C-X-C chemokine receptor type 4): listed by NicheNet v1; predicted
41. CXCR5 (C-X-C chemokine receptor type 5): listed by NicheNet v1; predicted
42. CXCR6 (C-X-C chemokine receptor type 6): listed by NicheNet v1; predicted
43. DRD2 (Dopamine receptor D2): listed by NicheNet v1; predicted
44. DRD3 (Dopamine receptor D3): listed by NicheNet v1; predicted
45. DRD4 (Dopamine receptor D4): listed by NicheNet v1; predicted
46. FGFR1 (Fibroblast growth factor receptor 1): listed by ConnectomeDB2025; inferred from the human pair; PMID 9558385
47. FPR1 (N-formyl peptide receptor 1): listed by NicheNet v1; predicted
48. FPR2 (N-formyl peptide receptor 2): listed by NicheNet v1; predicted
49. GABBR1 (Gamma-aminobutyric acid type B receptor subunit 1): listed by NicheNet v1; predicted
50. GABBR2 (Gamma-aminobutyric acid type B receptor subunit 2): listed by NicheNet v1; predicted
51. GALR1 (Galanin receptor type 1): listed by NicheNet v1; predicted
52. GALR2 (Galanin receptor type 2): listed by NicheNet v1; predicted
53. GALR3 (Galanin receptor type 3): listed by NicheNet v1; predicted
54. GPER1 (G protein-coupled estrogen receptor 1): listed by NicheNet v1; predicted
55. GPR17 (Uracil nucleotide/cysteinyl leukotriene receptor): listed by NicheNet v1; predicted
56. GPR18 (N-arachidonyl glycine receptor): listed by NicheNet v1; predicted
57. GPR55 (G protein-coupled receptor 55): listed by NicheNet v1; predicted
58. GRM2 (Metabotropic glutamate receptor 2): listed by NicheNet v1; predicted
59. GRM3 (Metabotropic glutamate receptor 3): listed by NicheNet v1; predicted
60. GRM4 (Metabotropic glutamate receptor 4): listed by NicheNet v1; predicted
61. GRM6 (Metabotropic glutamate receptor 6): listed by NicheNet v1; predicted
62. GRM8 (Metabotropic glutamate receptor 8): listed by NicheNet v1; predicted
63. HCAR1 (Hydroxycarboxylic acid receptor 1): listed by NicheNet v1; predicted
64. HCAR2 (Hydroxycarboxylic acid receptor 2): listed by NicheNet v1; predicted
65. HCAR3 (Hydroxycarboxylic acid receptor 3): listed by NicheNet v1; predicted
66. HRH3 (Histamine H3 receptor): listed by NicheNet v1; predicted
67. HRH4 (Histamine H4 receptor): listed by NicheNet v1; predicted
68. HTR1A (5-hydroxytryptamine receptor 1A): listed by NicheNet v1; predicted
69. HTR1B (5-hydroxytryptamine receptor 1B): listed by NicheNet v1; predicted
70. HTR1D (5-hydroxytryptamine receptor 1D): listed by NicheNet v1; predicted
71. HTR1F (5-hydroxytryptamine receptor 1F): listed by NicheNet v1; predicted
72. HTR5A (5-hydroxytryptamine receptor 5A): listed by NicheNet v1; predicted
73. LPAR1 (Lysophosphatidic acid receptor 1): listed by NicheNet v1; predicted
74. LPAR2 (Lysophosphatidic acid receptor 2): listed by NicheNet v1; predicted
75. LPAR3 (Lysophosphatidic acid receptor 3): listed by NicheNet v1; predicted
76. LPAR5 (Lysophosphatidic acid receptor 5): listed by NicheNet v1; predicted
77. MCHR1 (Melanin-concentrating hormone receptor 1): listed by NicheNet v1; predicted
78. MTNR1B (Melatonin receptor type 1B): listed by NicheNet v1; predicted
79. NMUR1 (Neuromedin-U receptor 1): listed by NicheNet v1; predicted
80. NMUR2 (Neuromedin-U receptor 2): listed by NicheNet v1; predicted
81. NPBWR1 (Neuropeptides B/W receptor type 1): listed by NicheNet v1; predicted
82. NPY1R (Neuropeptide Y receptor type 1): listed by NicheNet v1; predicted
83. NPY2R (Neuropeptide Y receptor type 2): listed by NicheNet v1; predicted
84. NPY4R (Neuropeptide Y receptor type 4): listed by NicheNet v1; predicted
85. NPY5R (Neuropeptide Y receptor type 5): listed by NicheNet v1; predicted
86. OPRD1 (Delta-type opioid receptor): listed by NicheNet v1; predicted
87. OPRK1 (Kappa-type opioid receptor): listed by NicheNet v1; predicted
88. OPRL1 (Nociceptin receptor): listed by NicheNet v1; predicted
89. OPRM1 (Mu-type opioid receptor): listed by NicheNet v1; predicted
90. OXGR1 (2-oxoglutarate receptor 1): listed by NicheNet v1; predicted
91. P2RY12 (P2Y purinoceptor 12): listed by NicheNet v1; predicted
92. P2RY13 (P2Y purinoceptor 13): listed by NicheNet v1; predicted
93. P2RY14 (P2Y purinoceptor 14): listed by NicheNet v1; predicted
94. P2RY4 (P2Y purinoceptor 4): listed by NicheNet v1; predicted
95. PTGDR2 (Prostaglandin D2 receptor 2): listed by NicheNet v1; predicted
96. PTGER3 (Prostaglandin E2 receptor EP3 subtype): listed by NicheNet v1; predicted
97. RXFP3 (Relaxin-3 receptor 1): listed by NicheNet v1; predicted
98. RXFP4 (Relaxin-3 receptor 2): listed by NicheNet v1; predicted
99. S1PR1 (Sphingosine 1-phosphate receptor 1): listed by NicheNet v1; predicted
100. S1PR2 (Sphingosine 1-phosphate receptor 2): listed by NicheNet v1; predicted
101. S1PR3 (Sphingosine 1-phosphate receptor 3): listed by NicheNet v1; predicted
102. S1PR4 (Sphingosine 1-phosphate receptor 4): listed by NicheNet v1; predicted
103. S1PR5 (Sphingosine 1-phosphate receptor 5): listed by NicheNet v1; predicted
104. SSTR1 (Somatostatin receptor type 1): listed by NicheNet v1; predicted
105. SSTR2 (Somatostatin receptor type 2): listed by NicheNet v1; predicted
106. SSTR3 (Somatostatin receptor type 3): listed by NicheNet v1; predicted
107. SSTR4 (Somatostatin receptor type 4): listed by NicheNet v1; predicted
108. SSTR5 (Somatostatin receptor type 5): listed by NicheNet v1; predicted
109. SUCNR1 (Succinate receptor 1): listed by NicheNet v1; predicted
110. TAS2R1 (Taste receptor type 2 member 1): listed by NicheNet v1; predicted
111. TAS2R10 (Taste receptor type 2 member 10): listed by NicheNet v1; predicted
112. TAS2R13 (Taste receptor type 2 member 13): listed by NicheNet v1; predicted
113. TAS2R14 (Taste receptor type 2 member 14): listed by NicheNet v1; predicted
114. TAS2R16 (Taste receptor type 2 member 16): listed by NicheNet v1; predicted
115. TAS2R3 (Taste receptor type 2 member 3): listed by NicheNet v1; predicted
116. TAS2R31 (Taste receptor type 2 member 31): listed by NicheNet v1; predicted
117. TAS2R38 (Taste receptor type 2 member 38): listed by NicheNet v1; predicted
118. TAS2R39 (Taste receptor type 2 member 39): listed by NicheNet v1; predicted
119. TAS2R4 (Taste receptor type 2 member 4): listed by NicheNet v1; predicted
120. TAS2R40 (Taste receptor type 2 member 40): listed by NicheNet v1; predicted
121. TAS2R41 (Taste receptor type 2 member 41): listed by NicheNet v1; predicted
122. TAS2R46 (Taste receptor type 2 member 46): listed by NicheNet v1; predicted
123. TAS2R60 (Taste receptor type 2 member 60): listed by NicheNet v1; predicted
124. TAS2R7 (Taste receptor type 2 member 7): listed by NicheNet v1; predicted

Ligand: PF4
Protein name: Platelet factor 4